Organism: Macaca fascicularis (Crab-eating macaque) (Cynomolgus monkey)

Member: Methylenetetrahydrofolate reductase (NADPH), gene MTHFR, UniProt Q60HE5, EC 1.5.1.53
  (6R)-5,10-methylene-5,6,7,8-tetrahydrofolate + NADPH + H(+) => (6S)-5-methyl-5,6,7,8-tetrahydrofolate + NADP(+) [RHEA:19817]
  Cofactors: FAD
  Regulation: Allosterically regulated by S-adenosylmethionine (SAM).
  Function: Catalyzes the conversion of 5,10-methylenetetrahydrofolate to 5-methyltetrahydrofolate, a cosubstrate for homocysteine remethylation to methionine. Represents a key regulatory connection between the folate and methionine cycles.
  Evidence for the pathway: by similarity

Pathway: tetrahydrofolate interconversion (one-carbon metabolism) in Macaca fascicularis (Crab-eating macaque) (Cynomolgus monkey).
